Bacillus subtilis 168: enzymatic reactions outside pathways, EC 1.17

Source: BsubCyc

Reactions:
- a 2'-deoxyribonucleoside 5'-diphosphate + an oxidized thioredoxin + H2O <=> a ribonucleoside diphosphate + a reduced thioredoxin (EC 1.17.4.1; RIBONUCLEOSIDE-DIP-REDUCTI-RXN)
   enzyme: SPbeta phage ribonucleoside-diphosphate reductase, encoded by yosP (BSU20040) + nrdEB (BSU20060)
   enzyme: ribonucleoside reductase, encoded by nrdE (BSU17380) + nrdF (BSU17390)
